dTDP-galactose
KEGG compound C02097
Also called: dTDP-D-galactose

[Properties]
  Formula: C16H26N2O16P2
  Exact mass: 564.0758
  Mol weight: 564.33

[Reactions]
  dTTP + alpha-D-Galactose 1-phosphate <=> Diphosphate + dTDP-galactose (R02329, EC 2.7.7.32)
  dTDP-glucose <=> dTDP-galactose (R02984, EC 5.1.3.2)
  dTDP-galactose + H2O + 2 NAD+ <=> dTDP-D-galacturonate + 2 NADH + 2 H+ (R03826, EC 1.1.1.186)
  dTDP-galactose + 2 NADP+ + H2O <=> dTDP-D-galacturonate + 2 NADPH + 2 H+ (R07150, EC 1.1.1.186)

[Cross-references]
  PubChem: 5181
  ChEBI: 14086 15848
  NIKKAJI: J2.577.782D
